gamma-L-glutamyl-(S)-methyl-L-cysteine (cpd32938) in ModelSEED biochemistry

formula C9H15N2O5S, charge -1, mass 263.288; SMILES CSC[C@H](NC(=O)CC[C@H]([NH3+])C(=O)[O-])C(=O)[O-]; InChIKey UPCDLBPYWXOCOK-WDSKDSINSA-M

MetaCyc CPD-17447

Formed in:
- H2O + S-Methyl GSH <=> Glycine + gamma-L-glutamyl-(S)-methyl-L-cysteine (rxn42150, EC 3.4.16.-)
Consumed in:
- H2O + gamma-L-glutamyl-(S)-methyl-L-cysteine <=> L-Glutamate + Cysteine, S-methyl- (rxn48510)